Carnitine shuttle (peroxisomal) in Haemonchus contortus
Subsystem of Haecon_GEMv05, a genome-scale metabolic model of Haemonchus contortus. It holds 5 reactions and 3 genes.

1. MAR03027
   L-carnitine [cytosol] + malonyl-carnitine [peroxisome] ⇌ L-carnitine [peroxisome] + malonyl-carnitine [cytosol]
   Evidence: PMID 14598172, 18406340, 6361812, 8132483, 1735445, 1988962, 2351134, 2355017, 7892212

2. palmitoyl-CoA:L-carnitine O-palmitoyltransferase (MAR03028), EC 2.3.1.21
   CoA + malonyl-carnitine ⇌ L-carnitine + malonyl-CoA  (peroxisome)
   Genes: V3C99_010763
   Evidence: PMID 1735445, 1988962, 2355017, 6361812, 7892212

3. MAR03033
   L-carnitine [cytosol] + L-octanoylcarnitine [peroxisome] ⇌ L-carnitine [peroxisome] + L-octanoylcarnitine [cytosol]
   Genes: V3C99_009636
   Evidence: PMID 14598172, 18406340, 6361812, 8132483, 1735445, 1988962, 2351134, 2355017, 7892212

4. Octanoyl-CoA:L-carnitine O-octanoyltransferase (MAR03034), EC 2.3.1.137
   CoA + L-octanoylcarnitine ⇌ L-carnitine + octanoyl-CoA  (peroxisome)
   Genes: V3C99_013759
   Evidence: PMID 1735445, 1988962, 2355017, 6361812, 7892212

5. MAR03035
   L-carnitine [cytosol] + O-propanoylcarnitine [peroxisome] ⇌ L-carnitine [peroxisome] + O-propanoylcarnitine [cytosol]
   Genes: V3C99_009636

Genes: V3C99_010763, V3C99_009636, V3C99_013759